EC 3.6.1.12: dCTP diphosphatase (BRENDA) (part 2 of 3)
Reaction: dCTP + H2O = dCMP + diphosphate
IC50 in Homo sapiens: 0.0011 mM for (2-chlorophenyl)[4-[3-(cyclopropylamino)-4-nitrophenyl]piperazin-1-yl]methanone (pH and temperature not specified in the publication) [Llona-Minguez 2017b]; 0.0011 mM for 2-[4-[(2H-1,3-benzodioxol-5-yl)methyl]piperazin-1-yl]-6-tert-butylpyrimidin-4(3H)-one (pH and temperature not specified in the publication) [Llona-Minguez 2017b]; 0.0011 mM for 5-ethyl-2-[4-(4-methoxyphenyl)piperazin-1-yl]-6-methylpyrimidin-4(3H)-one (pH and temperature not specified in the publication) [Llona-Minguez 2017b]; 0.0012 mM for 4-chloro-5-[4-(4-ethoxybenzoyl)piperazin-1-yl]-2-phenylpyridazin-3(2H)-one (pH and temperature not specified in the publication) [Llona-Minguez 2017b]; 0.0012 mM for [4-[3-(ethylamino)-4-nitrophenyl]piperazin-1-yl](furan-2-yl)methanone (pH and temperature not specified in the publication) [Llona-Minguez 2017b]; 0.0013 mM for 2-(4-methylphenyl)-5-(5-methyl-1-phenyl-1H-1,2,3-triazol-4-yl)-1,3,4-oxadiazole (pH and temperature not specified in the publication) [Llona-Minguez 2017b]; 0.0014 mM for 5-ethyl-2-[4-(3-methoxyphenyl)piperazin-1-yl]-6-methylpyrimidin-4(3H)-one (pH and temperature not specified in the publication) [Llona-Minguez 2017b]; 0.0015 mM for 2-[4-(3-methoxyphenyl)piperazin-1-yl]-3,5,6,7-tetrahydro-4H-cyclopenta[d]pyrimidin-4-one (pH and temperature not specified in the publication) [Llona-Minguez 2017b]; 0.0015 mM for 2-[4-(3-methoxyphenyl)piperazin-1-yl]-5,6,7,8-tetrahydroquinazolin-4(3H)-one (pH and temperature not specified in the publication) [Llona-Minguez 2017b]; 0.0015 mM for 5-ethenyl-2-[4-(3-methoxyphenyl)piperazin-1-yl]-6-methylpyrimidin-4(3H)-one (pH and temperature not specified in the publication) [Llona-Minguez 2017b]; 0.0015 mM for [4-[3-(ethylamino)-4-nitrophenyl]piperazin-1-yl](4-methoxyphenyl)methanone (pH and temperature not specified in the publication) [Llona-Minguez 2017b]; 0.00191 mM for 5-methyl-3-[[2-(1-piperidinyl)ethyl]thio]-5H-[1,2,4]triazino[5,6-b]indole (pH and temperature not specified in the publication) [Llona-Minguez 2017b]; 0.0021 mM for 2-[5-methyl-1-(4-methylphenyl)-1H-1,2,3-triazol-4-yl]-5-(2-methylphenyl)-1,3,4-oxadiazole (pH and temperature not specified in the publication) [Llona-Minguez 2017b]; 0.0021 mM for 8-[4-(4-fluorophenyl)piperazin-1-yl]-1,3-dimethyl-3,7-dihydro-1H-purine-2,6-dione (pH and temperature not specified in the publication) [Llona-Minguez 2017b]; 0.0022 mM for 2-[4-(3-methoxyphenyl)piperazin-1-yl]-6-methyl-5-propylpyrimidin-4(3H)-one (pH and temperature not specified in the publication) [Llona-Minguez 2017b]
IC50 in Homo sapiens: 0.0025 mM for 4-chloro-5-[4-(2,2-dimethylpropanoyl)piperazin-1-yl]-2-phenylpyridazin-3(2H)-one (pH and temperature not specified in the publication) [Llona-Minguez 2017b]; 0.0026 mM for 2-(4-phenylpiperazin-1-yl)-4-(trifluoromethyl)quinazoline (pH and temperature not specified in the publication) [Llona-Minguez 2017b]; 0.0032 mM for 4-chloro-5-[4-(methanesulfonyl)piperazin-1-yl]-2-phenylpyridazin-3(2H)-one (pH and temperature not specified in the publication) [Llona-Minguez 2017b]; 0.0034 mM for 1,3-dimethyl-8-[4-(2-thienylcarbonyl)-1-piperazinyl]-3,7-dihydro-1H-purine-2,6-dione (pH and temperature not specified in the publication) [Llona-Minguez 2017b]; 0.0086 mM for 8-[4-(2-hydroxyphenyl)piperazin-1-yl]-1,3-dimethyl-3,7-dihydro-1H-purine-2,6-dione (pH and temperature not specified in the publication) [Llona-Minguez 2017b]; 0.000019 mM for 5,6-dichloro-2-methyl-1-(4-methylbenzyl)-4-nitro-1H-benzo[d]-imidazole (pH 8.0, 22°C) [Llona-Minguez 2016]; 0.000021 mM for 4-((5,6-dichloro-2-methyl-4-nitro-1H-benzo[d]-imidazol-1-yl)methyl)phenol (pH 8.0, 22°C) [Llona-Minguez 2016]; 0.000027 mM for (4-((5,6-dichloro-2-cyclopropyl-4-nitro-1H-benzo[d]imidazol-1-yl)methyl)phenyl)boronic acid (pH 8.0, 22°C) [Llona-Minguez 2016]; 0.000034 mM for 4-((5,6-dichloro-2-methyl-4-nitro-1H-benzo[d]imidazol-1-yl)-methyl)phenyl acetate (pH 8.0, 22°C) [Llona-Minguez 2016]; 0.000041 mM for 5,6-dichloro-1-(4-methoxybenzyl)-2-methyl-4-nitro-1H-benzo-[d]imidazole (pH 8.0, 22°C) [Llona-Minguez 2016]; 0.000046 mM for (2-((5,6-dichloro-2-methyl-4-nitro-1H-benzo[d]imidazol-1-yl)-methyl)phenyl)boronic acid (pH 8.0, 22°C) [Llona-Minguez 2016]; 0.000046 mM for (4-((5,6-dichloro-2-methyl-4-nitro-1H-benzo[d]imidazol-1-yl)-methyl)phenyl)boronic acid (pH 8.0, 22°C) [Llona-Minguez 2016]; 0.000047 mM for 2-(4-((5,6-dichloro-2-methyl-4-nitro-1H-benzo[d]-imidazol-1-yl)methyl)phenyl)-6-methyl-1,3,6,2-dioxazaborocane-4,8-dione (pH 8.0, 22°C) [Llona-Minguez 2016]; 0.000049 mM for 1-benzyl-5,6-dichloro-2-methyl-4-nitro-1H-benzo[d]imidazole (pH 8.0, 22°C) [Llona-Minguez 2016]; 0.000057 mM for 1-(4-methoxybenzyl)-2,5,6-trimethyl-4-nitro-1H-benzo[d]-imidazole (pH 8.0, 22°C) [Llona-Minguez 2016]; 0.000073 mM for 4-((5,6-dichloro-2-methyl-4-nitro-1H-benzo[d]imidazol-1-yl)-methyl)benzoic acid (pH 8.0, 22°C) [Llona-Minguez 2016]; 0.000074 mM for 1-(benzenesulfonyl)-5,6-dichloro-2-methyl-4-nitro-1H-benzimidazole (pH 8.0, 22°C) [Llona-Minguez 2016]; 0.000075 mM for 1-(4-(1H-pyrazol-1-yl)benzyl)-5,6-dichloro-2-methyl-4-nitro-1H-benzo[d]imidazole (pH 8.0, 22°C) [Llona-Minguez 2016]
IC50 in Homo sapiens: 0.000082 mM for (3-((5,6-dichloro-2-methyl-4-nitro-1H-benzo[d]imidazol-1-yl)-methyl)phenyl)boronic acid (pH 8.0, 22°C) [Llona-Minguez 2016]; 0.000085 mM for 5,6-dichloro-2-methyl-4-nitro-1-phenyl-1H-benzo-[d]imidazole (pH 8.0, 22°C) [Llona-Minguez 2016]; 0.000095 mM for methyl 4-((5,6-dichloro-2-methyl-4-nitro-1H-benzo[d]imidazol-1-yl)methyl)benzoate (pH 8.0, 22°C) [Llona-Minguez 2016]; 0.000109 mM for 5,6-dichloro-1-(2-(3,5-dimethyl-1H-pyrazol-4-yl)ethyl)-2-methyl-4-nitro-1H-benzo[d]imidazole (pH 8.0, 22°C) [Llona-Minguez 2016]; 0.000133 mM for 4-((5,6-dichloro-2-methyl-4-nitro-1H-benzo[d]imidazol-1-yl)-methyl)benzaldehyde (pH 8.0, 22°C) [Llona-Minguez 2016]; 0.000165 mM for 4-((5,6-dichloro-2-methyl-4-nitro-1H-benzo[d]imidazol-1-yl)-methyl)benzonitrile (pH 8.0, 22°C) [Llona-Minguez 2016]; 0.000185 mM for 5,6-dichloro-1-((6-chloropyridin-3-yl)methyl)-2-methyl-4-nitro-1H-benzo[d]imidazole (pH 8.0, 22°C) [Llona-Minguez 2016]; 0.000205 mM for 5,6-dichloro-2-methyl-4-nitro-1-(phenylsulfonyl)-1H-benzo[d]imidazole (pH 8.0, 22°C) [Llona-Minguez 2016]; 0.000206 mM for (4-((4-nitro-2-(trifluoromethyl)-1H-benzo[d]imidazol-1-yl)-methyl)phenyl)boronic acid (pH 8.0, 22°C) [Llona-Minguez 2016]; 0.00024 mM for 4-((5,6-dichloro-2-methyl-4-nitro-1H-benzo[d]imidazol-1-yl)-methyl)-2-methylthiazole (pH 8.0, 22°C) [Llona-Minguez 2016]; 0.000248 mM for (4-((5,6-dichloro-2-methyl-1H-benzo[d]imidazol-1-yl)methyl)-phenyl)boronic acid (pH 8.0, 22°C) [Llona-Minguez 2016]; 0.000331 mM for 1-(4-(1H-pyrrol-1-yl)benzyl)-5,6-dichloro-2-methyl-4-nitro-1H-benzo[d]imidazole (pH 8.0, 22°C) [Llona-Minguez 2016]; 0.000529 mM for (4-((5,6-difluoro-2-methyl-4-nitro-1H-benzo[d]imidazol-1-yl)-methyl)phenyl)boronic acid (pH 8.0, 22°C) [Llona-Minguez 2016]; 0.00145 mM for 1-(4-methoxybenzyl)-2-methyl-4-nitro-1H-benzo[d]imidazole (pH 8.0, 22°C) [Llona-Minguez 2016]; 0.012 mM for 5,6-dichloro-1-(4-methoxybenzyl)-2-methyl-1H-benzo[d]-imidazole (pH 8.0, 22°C) [Llona-Minguez 2016]; 0.022 mM for 1-(4-methoxybenzyl)-2,5,6-trimethyl-1H-benzo[d]imidazole (pH 8.0, 22°C) [Llona-Minguez 2016]; 0.1 mM for 1-(4-methoxybenzyl)-1H-benzo[d]imidazole (pH 8.0, 22°C) [Llona-Minguez 2016]; 0.1 mM for 1-(4-methoxybenzyl)-2-methyl-1H-benzo[d]imidazole (pH 8.0, 22°C) [Llona-Minguez 2016]; 0.1 mM for 1-(4-methoxybenzyl)-5,6-dimethyl-1H-benzo[d]imidazole (pH 8.0, 22°C) [Llona-Minguez 2016]
KM in Homo sapiens: 0.239 mM for 5-iodo-dCTP (in 50 mM Tris, pH 8.0, 100 mM KCl, 5 mM MgCl2, 100 mg/ml bovine serum albumin, 1 mM dithiothreitol, at 37°C) [Corson 2011]; 0.0092 mM for 5-formyl-dCTP (pH 8.0, 25°C) [Requena 2014]; 0.0168 mM for 5-iodo-dCTP (pH 8.0, 25°C) [Requena 2014]; 0.0333 mM for 5-Methyl-dCTP (pH 8.0, 25°C) [Requena 2014]; 0.0365 mM for 5-bromo-dCTP (pH 8.0, 25°C) [Requena 2014]; 0.0476 mM for dCTP (pH 8.0, 25°C) [Requena 2014]; 0.0629 mM for 5-hydroxymethyl-dCTP (pH 8.0, 25°C) [Requena 2014]; 0.065 mM for dTTP (pH 8.0, 25°C) [Requena 2014]; 0.0793 mM for dATP (pH 8.0, 25°C) [Requena 2014]; 0.085 mM for 5-Methyl-dCTP (pH not specified in the publication, temperature not specified in the publication) [Song 2015]; 0.0944 mM for 5-iodo-dCTP (pH not specified in the publication, temperature not specified in the publication) [Song 2015]; 0.109 mM for 5-bromo-dCTP (pH not specified in the publication, temperature not specified in the publication) [Song 2015]; 0.152 mM for dCTP (pH not specified in the publication, temperature not specified in the publication) [Song 2015]; 0.196 mM for dTTP (pH not specified in the publication, temperature not specified in the publication) [Song 2015]; 0.24 mM for dUTP (pH not specified in the publication, temperature not specified in the publication) [Song 2015]; 0.293 mM for dATP (pH not specified in the publication, temperature not specified in the publication) [Song 2015]; Michaelis-Menten kinetics [Friese 2019, Guiomar 2016]; 0.019 mM for dCTP (pH and temperature not specified in the publication, recombinant enzyme) [Friese 2019]
kcat in Homo sapiens: 0.000864 s-1 for 5-iodo-dCTP (in 50 mM Tris, pH 8.0, 100 mM KCl, 5 mM MgCl2, 100 mg/ml bovine serum albumin, 1 mM dithiothreitol, at 37°C) [Corson 2011]; 1.8 s-1 for dTTP (pH 8.0, 25°C) [Requena 2014]; 2 s-1 for dATP (pH 8.0, 25°C) [Requena 2014]; 3 s-1 for 5-formyl-dCTP (pH 8.0, 25°C) [Requena 2014]; 4.8 s-1 for 5-Methyl-dCTP (pH 8.0, 25°C) [Requena 2014]; 5.6 s-1 for 5-hydroxymethyl-dCTP (pH 8.0, 25°C) [Requena 2014]; 5.7 s-1 for dCTP (pH 8.0, 25°C) [Requena 2014]; 6.2 s-1 for 5-iodo-dCTP (pH 8.0, 25°C) [Requena 2014]; 9.3 s-1 for 5-bromo-dCTP (pH 8.0, 25°C) [Requena 2014]; 0.081 s-1 for dUTP (pH not specified in the publication, temperature not specified in the publication) [Song 2015]; 0.108 s-1 for dTTP (pH not specified in the publication, temperature not specified in the publication) [Song 2015]; 0.14 s-1 for dATP (pH not specified in the publication, temperature not specified in the publication) [Song 2015]; 0.362 s-1 for 5-Methyl-dCTP (pH not specified in the publication, temperature not specified in the publication) [Song 2015]; 0.367 s-1 for dCTP (pH not specified in the publication, temperature not specified in the publication) [Song 2015]; 0.43 s-1 for 5-iodo-dCTP (pH not specified in the publication, temperature not specified in the publication) [Song 2015]; 0.505 s-1 for 5-bromo-dCTP (pH not specified in the publication, temperature not specified in the publication) [Song 2015]
kcat/KM in Homo sapiens: 35 mM-1 s-1 for 5-iodo-dCTP (in 50 mM Tris, pH 8.0, 100 mM KCl, 5 mM MgCl2, 100 mg/ml bovine serum albumin, 1 mM dithiothreitol, at 37°C) [Corson 2011]; 25 mM-1 s-1 for dATP (pH 8.0, 25°C) [Requena 2014]; 28 mM-1 s-1 for dTTP (pH 8.0, 25°C) [Requena 2014]; 90 mM-1 s-1 for 5-hydroxymethyl-dCTP (pH 8.0, 25°C) [Requena 2014]; 119 mM-1 s-1 for dCTP (pH 8.0, 25°C) [Requena 2014]; 143 mM-1 s-1 for 5-Methyl-dCTP (pH 8.0, 25°C) [Requena 2014]; 256 mM-1 s-1 for 5-bromo-dCTP (pH 8.0, 25°C) [Requena 2014]; 322 mM-1 s-1 for 5-formyl-dCTP (pH 8.0, 25°C) [Requena 2014]; 371 mM-1 s-1 for 5-iodo-dCTP (pH 8.0, 25°C) [Requena 2014]; 0.337 mM-1 s-1 for dUTP (pH not specified in the publication, temperature not specified in the publication) [Song 2015]; 0.483 mM-1 s-1 for dATP (pH not specified in the publication, temperature not specified in the publication) [Song 2015]; 0.551 mM-1 s-1 for dTTP (pH not specified in the publication, temperature not specified in the publication) [Song 2015]; 2.4 mM-1 s-1 for dCTP (pH not specified in the publication, temperature not specified in the publication) [Song 2015]; 4.25 mM-1 s-1 for 5-Methyl-dCTP (pH not specified in the publication, temperature not specified in the publication) [Song 2015]; 4.56 mM-1 s-1 for 5-iodo-dCTP (pH not specified in the publication, temperature not specified in the publication) [Song 2015]; 4.63 mM-1 s-1 for 5-bromo-dCTP (pH not specified in the publication, temperature not specified in the publication) [Song 2015]
Function in Homo sapiens: physiological function (DCTPP1-deficient cells accumulate high levels of dCTP and are hypersensitive to exposure to the nucleoside analogues 5-iodo-2'-deoxycytidine and 5-methyl-2'-deoxycytidine) [Requena 2014]; physiological function (knockdown of DCTPP1 in breast cancer cell line MCF-7 cells remarkably retards proliferation and colony formation in vitro. The capacity of mammosphere formation of MCF-7 is suppressed with the silence of DCTPP1, consistent with the enhanced mammosphere-forming ability in DCTPP1-overexpressing MDA-MB-231 cells. The global methylation level is elevated in DCTPP1-knockdown MCF-7 cells or mammosphere-forming MCF-7 cells but decreased significantly in DCTPP1-overexpressing MDA-MB-231 cells and its mammosphere) [Song 2015]; metabolism (dCTPP1 plays a role in regulation of Wnt/bcatenin signaling most likely through a direct interaction with USP7. Canonical Wnt/beta-catenin signaling is a fundamental growth control pathway essential for, for example, embryonic development, stem cell maintenance, cell proliferation and tissue homeostasis, pathway regulation, overview. Upon activation the central Wnt pathway component beta-catenin is no longer phosphorylated and degraded by the so-called destruction complex, but rather stabilized and translocated to the nucleus, where it activates the expression of Wnt target genes) [Friese 2019]; physiological function (the canonical Wnt pathway is essential for normal embryonic development and tissue homeostasis, and its deregulation plays a crucial role in carcinogenesis. dCTP pyrophosphatase 1 (dCTPP1) is a positive regulator of canonical Wnt signaling, interacts with ubiquitin carboxyl-terminal hydrolase (USP7, EC 3.4.19.12) in Wnt signal-dependent manner, and this interaction is weakened by dCTPP1 inhibitors, e.g. pyrcoumin. Analysis of interaction between dCTPP1 and USP7 and the role for dCTPP1 in the Wnt/beta-catenin pathway, overview) [Friese 2019]; malfunction (down-regulation of the enzyme increases decitabine-induced toxicity in HeLa and MRC-5 cells at a wide range of doses) [Guiomar 2016]; malfunction (dUTPase or DCTPP1 downregulation enhances the cytotoxic effect of decitabine producing an accumulation of nucleoside triphosphates containing uracil as well as uracil misincorporation and double-strand breaks in genomic DNA. Downregulation of DCTPP1 or dUTPase increases the toxic effect of decitabine in HeLa cells or in the non-tumoral cell line MRC-5. In contrast, cells transfected with the non-targeting siRNA pool do not exhibit a decrease in viability even in the presence of 0.1 mM decitabine. The protective effect is specific for decitabine since the absence of DCTPP1 or dUTPase do not have a significant impact on cell proliferation after exposure to the canonical nucleoside deoxycytidine or to the cytidine analogue cytarabine. DCTPP1 or dUTPase-deficient cells incubated with decitabine also display a reduced colony-forming capacity compared with control cells) [Guiomar 2016]
Function in Homo sapiens: metabolism (DCTPP1 (dCTP pyrophosphatase 1) and dUTPase are two house-cleaning nucleotidohydrolases involved in the elimination of non-canonical nucleotides. Exposure of HeLa cells to decitabine upregulates the expression of several pyrimidine metabolic enzymes including DCTPP1, dUTPase, dCMP deaminase and thymidylate synthase, thus suggesting their contribution to the cellular response to this anti-cancer nucleoside. In addition to the formation of aza-dCTP (5-aza-2'-deoxycytidine-5'-triphosphate), an alternative cytotoxic mechanism for decitabine may involve the formation of aza-dUMP, a potential thymidylate synthase inhibitor) [Guiomar 2016]; metabolism (the enzyme contributes to the cellular response to the anti-cancer nucleoside decitabine. Exposure of HeLa cells to decitabine upregulates the expression of several pyrimidine metabolic enzymes including DCTPP1, dUTPase, dCMP deaminase and thymidylate synthase. DCTPP1 down-regulation enhances the cytotoxic effect of decitabine producing an accumulation of nucleoside triphosphates containing uracil as well as uracil misincorporation and double-strand breaks in genomic DNA) [Guiomar 2016]; decitabine (5-aza-2x02-deoxycytidine, aza-dCyd) is an anti-cancer drug used clinically for the treatment of myelodysplastic syndromes and acute myeloid leukaemia that can act as a DNA-demethylating or genotoxic agent in a dose-dependent manner. It upregulates the enzyme in HeLa cells. Decitabine is metabolically activated in vivo through consecutive phosphorylations into aza-dCTP (5-aza-2'-deoxycytidine-5'-triphosphate) that is readily incorporated into DNA and extended by the DNA polymerase. Once in DNA, decitabine acts as a suicidal substrate by covalently trapping DNMT (DNA methyltransferase) molecules that attempt to initiate cytosine methylation. The resulting DNA-protein cross-links trigger the proteasomal degradation machinery and lead to the depletion of the DNA methylation activities of the cell. Consequently, the replacement of deoxycytidine by decitabine results in hypomethylation at the promoter DNA regions and the reactivation of epigenetically repressed genes [Guiomar 2016]; physiological function (DCTPP1 hydrolyses the triphosphate form of decitabine with similar kinetic efficiency to its natural substrate dCTP and prevents decitabine-induced global DNA demethylation. The nucleotidohydrolases DCTPP1 and dUTPase are factors involved in the mode of action of decitabine with potential value as enzymatic targets to improve decitabine-based chemotherapy) [Guiomar 2016]
Function in Homo sapiens: malfunction (nucleotide pools and the dUTP/dTTP ratio are severely altered in DCTPP1-deficient cells, which exhibit an accumulation of uracil in genomic DNA, the activation of the DNA damage response and both a mitochondrial and nuclear hypermutator phenotype. DNA damage can be reverted by incubation with thymidine, dUTPase overexpression or uracil-DNA glycosylase suppression. Moreover, DCTPP1-deficient cells are highly sensitive to downregulation of nucleoside salvage. DCTPP1-deficient cells accumulate high levels of dCTP and are hypersensitive to exposure to the nucleoside analogues 5-iodo-2'-deoxycytidine and 5-methyl-2'-deoxycytidine. Downregulation of DCTPP1 expression impairs proliferation and perturbs the dNTP pool of MCF-7 cells. DCTPP1-deficient cells are more prone to uracil misincorporation and exhibit an activated DNA damage response (DDR), altered cell cycle progression, and a mutator phenotype that affects both chromosomal and mitochondrial DNA (mtDNA)) [Martinez-Arribas 2019]; physiological function (To maintain dNTP pool homeostasis and preserve genetic integrity of nuclear and mitochondrial genomes, the synthesis and degradation of DNA precursors must be precisely regulated. Central role for DCTPP1 in the homeostasis of dCTP, dTTP and dUTP. Human all-alpha dCTP pyrophosphatase 1 (DCTPP1) is a dNTP pyrophosphatase with high affinity for dCTP and 5'-modified dCTP derivatives. DCTPP1 is crucially involved in the provision of dCMP for thymidylate biosynthesis, introducing another player in the regulation of pyrimidine dNTP levels and the maintenance of genomic integrity. DCTPP1 catalyzes the hydrolysis of dCTP into dCMP and diphosphate keeping the cellular dCTP pool balanced. DCTPP1 can also hydrolyze in vitro C5-modified dNTPs such as 5-halogenated, 5-methyl and 5-formyl deoxycytidine, and therefore may have an additional house-cleaning function. Central role of DCTPP1 in the formation of dCMP for dTMP biosynthesis) [Martinez-Arribas 2019]; malfunction (potent and selective dCTPase inhibitors enhance the cytotoxic effect of cytidine analogues in leukemia cells) [Llona-Minguez 2016]; physiological function (the dCTPase pyrophosphatase 1 (dCTPase) is an all-alpha nucleoside triphosphate (NTP) pyrophosphatase responsible for dNTP pool house-cleaning. It regulates the intracellular nucleotide pool through hydrolytic degradation of canonical and noncanonical nucleotide triphosphates (dNTPs). dCTPase is highly expressed in multiple carcinomas and is associated with cancer cell stemness) [Llona-Minguez 2016, Llona-Minguez 2017d]
Function in Homo sapiens: physiological function (the dCTP pyrophosphatase 1 (dCTPase) is involved in the regulation of the cellular dNTP pool and has been linked to cancer progression) [Llona-Minguez 2017c]
Expression in Homo sapiens: neither knockdown nor over-expression of DCTPP1 significantly modifies the fraction of anti-BrdU reactive cells [Corson 2011]; up-regulated (exposure of HeLa cells to decitabine upregulates the expression of several pyrimidine metabolic enzymes including DCTPP1, dUTPase, dCMP deaminase and thymidylate synthase) [Guiomar 2016]; up-regulated (exposure of HeLa or MRC-5 cells to decitabine (5-aza-2'-deoxycytidine, aza-dCyd), an anti-cancer drug, upregulates the expression of several pyrimidine metabolic enzymes including DCTPP1, dUTPase, dCMP deaminase and thymidylate synthase, thus suggesting their contribution to the cellular response to this anti-cancer nucleoside) [Guiomar 2016]
Localisation in Homo sapiens: nucleus (enzyme accumulates in the nucleus of tumor cells) [Zhang 2013]; cytosol [Martinez-Arribas 2019]; mitochondrion [Martinez-Arribas 2019]; nucleus [Martinez-Arribas 2019]
Source tissue in Homo sapiens: HeLa cell [Requena 2014, Guiomar 2016]; MRC-5 cell [Requena 2014]; TK-6 cell [Requena 2014]; MCF-7 cell [Zhang 2013, Song 2015]; MDA-MB-231 cell [Song 2015]; HCT-116 cell [Friese 2019]; DCTPP1 is highly expressed in embryonic and proliferative tissues with an expanded nucleotide pool. The enzyme is also upregulated in multiple human carcinomas and cancer stem cells [Martinez-Arribas 2019]; HL-60 cell [Llona-Minguez 2016]
Variants in Homo sapiens: E63Q (catalytically inactive) [Requena 2014]; enzyme downregulation, HEK293T cells are transiently transfected with siRNA targeting dCTPP1 or control siRNA. Wnt-responsive reporter gene assay is performed in HEK293T cells transiently transfected with SuperTOPFlash (STF) plasmid and siRNA targeting dCTPP1 or control siRNA [Friese 2019]; gene DCTPP1 silencing by siRNA [Guiomar 2016]; construction of DCTPP1-deficient MCF-7 cells, which exhibit increased uracil misincorporation and an activation of the DNA damage response. Downregulation of DCTPP1 expression impairs proliferation and perturbs the dNTP pool of MCF-7 cells. Modulation of the dUTP/dTTP ratio reduces genomic instability. The downregulation of DCTPP1 has profound consequences on cell cycle progression, nucleotide pools. Phneotype of a bona fide DCTPP1-knockout (DCTPP1-KO) cell line derived from the HAP1 cell line, overview. HAP1 is a near haploid human cell line that is derived from the male chronic myelogenous leukemia (CML) cell line KBM-7, and deletion in exon 2 of the DCTPP1 gene is generated using the CRISPR/Cas9 technology. No differences in the pool of dGTP are observed between HAP1 wild-type and DCTPP1-KO cell lines. dUTP pool with potential genotoxic consequences is exclusively detected in deficient cells. The dCTP pool is similar for HAP1 wild-type and DCTPP1-KO cell lines. DCTPP1-knockout cells exhibit normal proliferation in spite of an imbalanced nucleotide pool. DCTPP1-KO cells exhibit a hypermutator phenotype. The activation of the DNA damage response upon DCTPP1 inactivation can be reverted by the expansion of the dTTP pool or defects in uracil excision. Phenotypes, detailed overview [Martinez-Arribas 2019]
Subunits in Homo sapiens: homodimer (2 * 18000, SDS-PAGE) [Corson 2011]; x * 20800, recombinant protein with His-tag, SDS-PAGE [Requena 2014]
Molecular weight in Homo sapiens: 18000 Da (2 * 18000, SDS-PAGE) [Corson 2011]; 20800 Da (x * 20800, recombinant protein with His-tag, SDS-PAGE) [Requena 2014]
pH range in Homo sapiens: 7.8-11 (more than 80% of maximum activity) [Song 2015]
Temperature optimum in Homo sapiens: 25 °C (assay at) [Guiomar 2016]
Crystal structure in Homo sapiens: generation of 3D models of DCTPP1 and its 5-methyl-dCTP-bound tetramer based on X-ray crystal structure of the tetrameric mouse dCTPase 1, PDB entry 2OIG. The cytosines of substrates 5-methyl-dCTP and dCTP bind deeply into the substrate pocket, which is composed of the residues from the dimer interface, including His38, Trp47, Glu63, Glu66, Trp73, Glu95, Asp98 and Tyr102 [Song 2015]
Cloning in Homo sapiens: expressed in Escherichia coli BL21 Star (DE3) cells [Corson 2011]; gene DCTTP1, recombinant expression in HEK293 cells and of FLAG-tagged dCTPP1 in HCT-116 cells [Friese 2019]; gene DCTPP1, quantitative real-time PCR enzyme expression analysis [Guiomar 2016]
Purification in Homo sapiens: glutathione-Sepharose column chromatography and Mono Q column chromatography [Corson 2011]; dCTPP1 co-elutes with USP7 in gel filtration shift assays with recombinant USP7 and dCTPP1 from HCT-116 cell extract [Friese 2019]
Application in Homo sapiens: medicine (enzyme accumulates in the nucleus of cancer cells compared to the paired adjacent tissue cells in multiple carcinomas including lung, breast, liver, cervical, gastric and esophagus cancer. The higher expression in the nucleus of lung, gastric and esophagus cancer cells is associated with histological subtypes. The nucleic accumulation is apparently observed as well when tumor cell line MCF-7 is treated with H2O2 in vitro) [Zhang 2013]; drug development (the enzyme is a factor involved in the mode of action of decitabine with potential value as enzymatic targets to improve decitabine-based chemotherapy) [Guiomar 2016]; drug development (DCTPP1 counteracts the cytotoxic effect of the antitumoral demethylating agent decitabine (5-aza-deoxycytidine) by removing 5-aza-dCTP from the nucleotide pool and is being studied as a potential drug target to improve decitabine-based chemotherapy) [Martinez-Arribas 2019]; drug development (the enzyme is a drug target) [Llona-Minguez 2017d]
Names used in Homo sapiens: dCTP pyrophosphatase 1 [Corson 2011, Friese 2019, Guiomar 2016, Llona-Minguez 2017a, Llona-Minguez 2017b, Llona-Minguez 2016, Llona-Minguez 2017c, Llona-Minguez 2017d]; DCTPP1 (formerly known as XTP3TPA) [Corson 2011]; XTP3-TPA [Requena 2014]; XTP3-transactivated protein A [Requena 2014]; DCTPP1 [Friese 2019, Guiomar 2016, Martinez-Arribas 2019]; pyrophosphohydrolase [Guiomar 2016]; dCTPase [Llona-Minguez 2017a, Llona-Minguez 2017b, Llona-Minguez 2016, Llona-Minguez 2017c, Llona-Minguez 2017d]; all-alpha dCTP pyrophosphatase 1 [Martinez-Arribas 2019]; all-alpha NTP pyrophosphatase [Martinez-Arribas 2019]; dCTP pyrophosphatase 1 (UniProt) [Martinez-Arribas 2019]; NTP pyrophosphohydrolase [Martinez-Arribas 2019]; all-alpha nucleoside triphosphate pyrophosphatase [Llona-Minguez 2016]; NTP pyrophosphatase [Llona-Minguez 2016]; XTP3TPA [Llona-Minguez 2016]

Protein in Mus musculus: Dctpp1 (Q9QY93) [Nonaka 2009]
Substrates and products in Mus musculus: 2-chloro-dATP + H2O -> 2-chloro-AMP + diphosphate [Nonaka 2009]; 2-hydroxy-dATP + H2O -> 2-hydroxy-dAMP + diphosphate [Nonaka 2009]; 5-bromo-dCTP + H2O -> 5-bromo-dCMP + diphosphate [Nonaka 2009]; 5-chloro-dCTP + H2O -> 5-chloro-dCMP + diphosphate [Nonaka 2009]; 5-fluoro-dUTP + H2O -> 5-fluoro-dUMP + diphosphate [Nonaka 2009]; 5-hydroxy-dCTP + H2O -> 5-hydroxy-dCMP + diphosphate [Nonaka 2009]; 5-iodo-dCTP + H2O -> 5-iodo-dCMP + diphosphate [Nonaka 2009]; 5-methyl-dCTP + H2O -> 5-methyl-dCMP + diphosphate [Nonaka 2009]; CTP + H2O -> CMP + diphosphate [Nonaka 2009]; dATP + H2O -> dAMP + diphosphate [Nonaka 2009]; dCTP + H2O -> dCMP + diphosphate [Nonaka 2009]; dTTP + H2O -> dTMP + diphosphate [Nonaka 2009]; dUTP + H2O -> dUMP + diphosphate [Nonaka 2009]; no substrates: ATP, GTP, UTP, ITP, 2-hydroxy-ATP, dGTP, dITP, 8-oxo-dGTP, dCDP, dADP [Nonaka 2009]
Metals and ions in Mus musculus: MgCl2 (maximum activity in presence of 100 mM MgCl2) [Nonaka 2009]; MnCl2 (up to 40% of the activity with MgCl2) [Nonaka 2009]; divalent cation is absolutely required [Nonaka 2009]
Inhibitors (-) in Mus musculus: not inhibitory: ITP up to 0.5 mM [Nonaka 2009]
KM in Mus musculus: 0.0039 mM for 5-iodo-dCTP (pH 8.0, 30°C) [Nonaka 2009]; 0.0217 mM for 5-bromo-dCTP (pH 8.0, 30°C) [Nonaka 2009]; 0.034 mM for 5-fluoro-dUTP (pH 8.0, 30°C) [Nonaka 2009]; 0.0441 mM for dCTP (pH 8.0, 30°C) [Nonaka 2009]; 0.0485 mM for 5-Methyl-dCTP (pH 8.0, 30°C) [Nonaka 2009]; 0.05 mM for 5-chloro-dCTP (pH 8.0, 30°C) [Nonaka 2009]; 0.107 mM for 2-chloro-dATP (pH 8.0, 30°C) [Nonaka 2009]; 0.118 mM for dATP (pH 8.0, 30°C) [Nonaka 2009]; 0.164 mM for 5-hydroxy-dCTP (pH 8.0, 30°C) [Nonaka 2009]; 0.169 mM for 2-hydroxy-dATP (pH 8.0, 30°C) [Nonaka 2009]; 0.407 mM for dTTP (pH 8.0, 30°C) [Nonaka 2009]; 0.484 mM for dUTP (pH 8.0, 30°C) [Nonaka 2009]; 0.529 mM for CTP (pH 8.0, 30°C) [Nonaka 2009]
kcat in Mus musculus: 0.31 s-1 for CTP (pH 8.0, 30°C) [Nonaka 2009]; 0.53 s-1 for dATP (pH 8.0, 30°C) [Nonaka 2009]; 0.58 s-1 for 5-fluoro-dUTP (pH 8.0, 30°C) [Nonaka 2009]; 0.76 s-1 for dTTP (pH 8.0, 30°C) [Nonaka 2009]; 0.76 s-1 for dUTP (pH 8.0, 30°C) [Nonaka 2009]; 0.87 s-1 for 5-hydroxy-dCTP (pH 8.0, 30°C) [Nonaka 2009]; 0.94 s-1 for 5-iodo-dCTP (pH 8.0, 30°C) [Nonaka 2009]; 1.33 s-1 for 5-Methyl-dCTP (pH 8.0, 30°C) [Nonaka 2009]; 1.37 s-1 for dCTP (pH 8.0, 30°C) [Nonaka 2009]; 1.39 s-1 for 2-hydroxy-dATP (pH 8.0, 30°C) [Nonaka 2009]; 1.49 s-1 for 5-bromo-dCTP (pH 8.0, 30°C) [Nonaka 2009]; 1.5 s-1 for 5-chloro-dCTP (pH 8.0, 30°C) [Nonaka 2009]; 1.57 s-1 for 2-chloro-dATP (pH 8.0, 30°C) [Nonaka 2009]
kcat/KM in Mus musculus: 0.156 mM-1 s-1 for CTP (pH 8.0, 30°C) [Nonaka 2009]; 1.57 mM-1 s-1 for dUTP (pH 8.0, 30°C) [Nonaka 2009]; 1.87 mM-1 s-1 for dTTP (pH 8.0, 30°C) [Nonaka 2009]; 1.9 mM-1 s-1 for 5-fluoro-dUTP (pH 8.0, 30°C) [Nonaka 2009]; 4.49 mM-1 s-1 for dATP (pH 8.0, 30°C) [Nonaka 2009]; 5.3 mM-1 s-1 for 5-hydroxy-dCTP (pH 8.0, 30°C) [Nonaka 2009]; 8.22 mM-1 s-1 for 2-hydroxy-dATP (pH 8.0, 30°C) [Nonaka 2009]; 14.7 mM-1 s-1 for 2-chloro-dATP (pH 8.0, 30°C) [Nonaka 2009]; 27.4 mM-1 s-1 for 5-Methyl-dCTP (pH 8.0, 30°C) [Nonaka 2009]; 30 mM-1 s-1 for 5-chloro-dCTP (pH 8.0, 30°C) [Nonaka 2009]; 31.1 mM-1 s-1 for dCTP (pH 8.0, 30°C) [Nonaka 2009]; 68.7 mM-1 s-1 for 5-bromo-dCTP (pH 8.0, 30°C) [Nonaka 2009]; 241 mM-1 s-1 for 5-iodo-dCTP (pH 8.0, 30°C) [Nonaka 2009]
Localisation in Mus musculus: cytosol (exclusivelyx located in the cytosol) [Nonaka 2009]
Source tissue in Mus musculus: heart (enzyme is ubiquitously expressed. Expression is highest in the liver and heart, and to a lesser extent the salivary gland) [Nonaka 2009]; liver (enzyme is ubiquitously expressed. Expression is highest in the liver and heart, and to a lesser extent the salivary gland) [Nonaka 2009]; salivary gland (enzyme is ubiquitously expressed. Expression is highest in the liver and heart, and to a lesser extent the salivary gland) [Nonaka 2009]
Subunits in Mus musculus: x * 19000, SDS-PAGE, x * 18783, calculated [Nonaka 2009]
Molecular weight in Mus musculus: 18783 Da (x * 19000, SDS-PAGE, x * 18783, calculated) [Nonaka 2009]; 19000 Da (x * 19000, SDS-PAGE, x * 18783, calculated) [Nonaka 2009]
pH optimum in Mus musculus: 9.5 [Nonaka 2009]
Temperature optimum in Mus musculus: 60 °C (temperature-dependent increase of activity up to 60°C) [Nonaka 2009]
Names used in Mus musculus: dCTP pyrophosphatase 1 [Nonaka 2009]; dCTPase 1 [Nonaka 2009]; DCTPP1 [Nonaka 2009]; RS21-C6 [Nonaka 2009]

References:
[Corson 2011] Corson, T.W.; Cavga, H.; Aberle, N.; Crews, C.M. Triptolide directly inhibits dCTP pyrophosphatase (2011), ChemBioChem, 12, 1767-1773.
[Nonaka 2009] Nonaka, M.; Tsuchimoto, D.; Sakumi, K.; Nakabeppu, Y. Mouse RS21-C6 is a mammalian 2'-deoxycytidine 5'-triphosphate pyrophosphohydrolase that prefers 5-iodocytosine (2009), FEBS J., 276, 1654-1666.
[Requena 2014] Requena, C.E.; Perez-Moreno, G.; Ruiz-Perez, L.M.; Vidal, A.E.; Gonzalez-Pacanowska, D. The NTP pyrophosphatase DCTPP1 contributes to the homoeostasis and cleansing of the dNTP pool in human cells (2014), Biochem. J., 459, 171-180.
[Zhang 2013] Zhang, Y.; Ye, W.Y.; Wang, J.Q.; Wang, S.J.; Ji, P.; Zhou, G.Y.; Zhao, G.P.; Ge, H.L.; Wang, Y. dCTP pyrophosphohydrase exhibits nucleic accumulation in multiple carcinomas (2013), Eur. J. Histochem., 57, e29.
[Song 2015] Song, F.F.; Xia, L.L.; Ji, P.; Tang, Y.B.; Huang, Z.M.; Zhu, L.; Zhang, J.; Wang, J.Q.; Zhao, G.P.; Ge, H.L.; Zhang, Y.; Wang, Y. Human dCTP pyrophosphatase 1 promotes breast cancer cell growth and stemness through the modulation on 5-methyl-dCTP metabolism and global hypomethylation (2015), Oncogenesis, 4, e159.
[Friese 2019] Friese, A.; Kapoor, S.; Schneidewind, T.; Vidadala, S.R.; Sardana, J.; Brause, A.; Foerster, T.; Bischoff, M.; Wagner, J.; Janning, P.; Ziegler, S.; Waldmann, H. Chemical genetics reveals a role of dCTP pyrophosphatase 1 in Wnt signaling (2019), Angew. Chem. Int. Ed. Engl., 58, 13009-13013 .
[Guiomar 2016] Guiomar, P.; Andras, H.; Beata, G.; Luis, M.; Dolores, G.; Requena, C.; Vidal, A. The nucleotidohydrolases DCTPP1 and dUTPase are involved in the cellular response to decitabine (2016), Biochem. J., 473, 2635-2643 .
[Llona-Minguez 2017a] Llona-Minguez, S.; Haeggblad, M.; Martens, U.; Johansson, L.; Sigmundsson, K.; Lundbaeck, T.; Loseva, O.; Jemth, A.S.; Lundgren, B.; Jensen, A.J.; Scobie, M.; Helleday, T. Diverse heterocyclic scaffolds as dCTP pyrophosphatase 1 inhibitors. Part 2 pyridone- and pyrimidinone-derived systems (2017), Bioorg. Med. Chem. Lett., 27, 3219-3225 .
[Llona-Minguez 2017b] Llona-Minguez, S.; Haeggblad, M.; Martens, U.; Throup, A.; Loseva, O.; Jemth, A.S.; Lundgren, B.; Scobie, M.; Helleday, T. Diverse heterocyclic scaffolds as dCTP pyrophosphatase 1 inhibitors. Part 1 triazoles, triazolopyrimidines, triazinoindoles, quinoline hydrazones and arylpiperazines (2017), Bioorg. Med. Chem. Lett., 27, 3897-3904 .
[Martinez-Arribas 2019] Martinez-Arribas, B.; Requena, C.E.; Perez-Moreno, G.; Ruiz-Perez, L.M.; Vidal, A.E.; Gonzalez-Pacanowska, D. DCTPP1 prevents a mutator phenotype through the modulation of dCTP, dTTP and dUTP pools (2019), Cell. Mol. Life Sci., 77, 1645-1660 .
[Llona-Minguez 2016] Llona-Minguez, S.; Hoeglund, A.; Jacques, S.A.; Johansson, L.; Calderon-Montano, J.M.; Claesson, M.; Loseva, O.; Valerie, N.C.K.; Lundbaeck, T.; Piedrafita, J.; Maga, G.; Crespan, E.; Meijer, L.; Moron, E.B.; Baranczewski, P.; Hagbjoerk, A.L.; Svensson, R.; Wiita, E.; Almloef, I.; Visnes, T.; Jeppsson, F.; Sigmundsson, K.; Jensen, A.J.; Artursson, P.; Jemth, A.-S.; Stenmark, P.; Berglund, U.W.; Scobie, M.; Helleday, T. Discovery of the first potent and selective inhibitors of human dCTP pyrophosphatase 1 (2016), J. Med. Chem., 59, 1140-1148 .
[Llona-Minguez 2017c] Llona-Minguez, S.; Hoeglund, A.; Wiita, E.; Almloef, I.; Mateus, A.; Calderon-Montano, J.M.; Cazares-Koerner, C.; Homan, E.; Loseva, O.; Baranczewski, P.; Jemth, A.S.; Haeggblad, M.; Martens, U.; Lundgren, B.; Artursson, P.; Lundbaeck, T.; Jenmalm Jensen, A.; Warpman Berglund, U.; Scobie, M.; , H. Identification of triazolothiadiazoles as potent inhibitors of the dCTP pyrophosphatase 1 (2017), J. Med. Chem., 60, 2148-2154 .
[Llona-Minguez 2017d] Llona-Minguez, S.; Hoeglund, A.; Ghassemian, A.; Desroses, M.; Calderon-Montano, J.M.; Burgos Moron, E.; Valerie, N.C.K.; Wiita, E.; Almloef, I.; Koolmeister, T.; Mateus, A.; Cazares-Koerner, C.; Sanjiv, K.; Homan, E.; Loseva, O.; Baranczewski, P.; Darabi, M.; Mehdizadeh, A.; Fayezi, S.; Jemth, A. Piperazin-1-ylpyridazine derivatives are a novel class of human dCTP pyrophosphatase 1 inhibitors (2017), J. Med. Chem., 60, 4279-4292 .